Pathway figure: Points of action of flavonoids within JNK pathway
Paper: The interactions of flavonoids within neuronal signalling pathways. Jeremy P.E. Spencer. Genes Nutr. 2007 Dec;2(3):257-273. PMC2474943, F4
Automatic matches of the figure's words to Homo sapiens gene names (unchecked): SMAD4, ATF2, HSF1

Caption: Potential points of action of flavonoids within JNK pathway. JNK is regulated by a variety of MAPKKK’s, including MEKK1/4 and apoptosis-stimulating kinase (ASK1), which is further regulated by GTPases and Rac1. Unlike the ERK pathway, the JNK cascade is strongly activated by stress signals such as UV and γ-radiation, oxidative stress and inflammatory cytokines. The MAPKK, MKK4/7, dually phosphorylates JNK within the Thr138-Pro-Tyr-185 motif (pTPpY) in the catalytic core of active JNK. Active JNK has been strongly linked to transcription-dependent apoptotic signalling, mainly through the activation of c-Jun and other AP-1 proteins including JunB, JunD and ATF-2
